Chenodeoxycholic Acid
Oryctolagus cuniculus, Comparative Toxicogenomics Database, MeSH D002635

Chenodeoxycholic Acid results in increased activity of protein:
- ACHE (PMID 3697337)

Interactions in context:
- Chenodeoxycholic Acid inhibits the reaction [[Lipopolysaccharides co-treated with IFNG protein] results in increased abundance of Nitric Oxide] (PMID 12620498)
